Pathway figure: Simplified schematic representation of the connections of the circumventricular organs and the DMH that may be involved in the lactate response
Paper: The Circumventricular Organs Form a Potential Neural Pathway for Lactate Sensitivity: Implications for Panic Disorder. Anantha Shekhar, et al. J Neurosci. 1997 Dec 15;17(24):9726-9735. PMC6573398, Fig. 8

Caption: Simplified schematic representation of the connections of the circumventricular organs and the DMH that may be involved in the lactate response. Many other connections of the DMH are not included for the sake of simplicity. It is suggested that the OVLT acts as the primary sensory site for peripheral lactate input and in turn activates the DMH to elicit a panic response. AII, Angiotensin II; BP, blood pressure; CG, central gray; DMH, dorsomedial hypothalamus;EAA, excitatory amino acids; GABA, γ-aminobutyric acid; HR, heart rate;IML, intermediolateral column of the spinal cord;LC, locus ceruleus; LH, lateral hypothalamus; mePOA, medial preoptic area;NTS, nucleus of tractus solitarius; OVLT, organum vasculosum lamina terminalis; PVN, paraventricular nucleus of the hypothalamus; RR, respiratory rate; SFO, subfornical organ.
